MNXR195979: malonyl-CoA:4'''-demalonylsalvianin 4'''-O-malonyltransferase

Reaction: malonyl-CoA + 4'''-demalonylsalvianin = salvianin + CoA
Mass and charge balanced.
Compounds:
- malonyl-CoA (MNXM1106093; chebi:57384), C24H33N7O19P3S, charge -5, SMILES CC(C)(COP(=O)([O-])OP(=O)([O-])OC[C@H]1O[C@@H](N2C=NC3=C2N=CN=C3N)[C@H](O)[C@@H]1OP(=O)([O-])[O-])[C@@H](O)C(=O)NCCC(=O)NCCSC(=O)CC(=O)[O-]
- 4'''-demalonylsalvianin (MNXM1371539; chebi:58638), C39H37O21, charge -1, SMILES O=C([O-])CC(=O)OC[C@H]1O[C@@H](OC2=C3C=C(O[C@@H]4O[C@H](COC(=O)/C=C/C5=CC(O)=C(O)C=C5)[C@@H](O)[C@H](O)[C@H]4O)C(C4=CC=C(O)C=C4)=[O+]C3=CC([O-])=C2)[C@H](O)[C@@H](O)[C@@H]1O
- salvianin (MNXM1372544; chebi:71606), C42H38O24, charge -2, SMILES O=C([O-])CC(=O)OC[C@H]1O[C@@H](OC2=C3C=C(O[C@@H]4O[C@H](COC(=O)/C=C/C5=CC(O)=C(O)C=C5)[C@@H](O)[C@H](O)[C@H]4O)C(C4=CC=C(O)C=C4)=[O+]C3=CC([O-])=C2)[C@H](O)[C@@H](O)[C@@H]1OC(=O)CC(=O)[O-]
- CoA (MNXM727276; chebi:57287), C21H32N7O16P3S, charge -4, SMILES CC(C)(COP(=O)([O-])OP(=O)([O-])OC[C@H]1O[C@@H](N2C=NC3=C2N=CN=C3N)[C@H](O)[C@@H]1OP(=O)([O-])[O-])[C@@H](O)C(=O)NCCC(=O)NCCS
EC numbers: 2.3.1.214 (pelargonidin 3-O-(6-caffeoylglucoside) 5-O-(6-O-malonylglucoside) 4'''-malonyltransferase)

The same reaction in each source database:
- KEGG R06800 (malonyl-CoA:4'''-demalonylsalvianin 4'''-O-malonyltransferase): 4'''-Demalonylsalvianin + Malonyl-CoA <=> Salvianin + CoA
- MetaCyc RXN-8139: monodemalonylsalvianin + malonyl-CoA => salvianin + coenzyme A
- Rhea 35515: 4'''-demalonylsalvianin + malonyl-CoA = salvianin + CoA
- SABIO-RK 6375: Malonyl-CoA + 4'''-Demalonylsalvianin = Coenzyme A + Salvianin
